Caption: The complete figure for the “Calcium and the Dual Signalling Pathway” graphic. This figure also shows the events in sequential cels from the animation.
Paper: Animated Cell Biology: A Quick and Easy Method for Making Effective, High-Quality Teaching Animations. Danton H. O'Day. CBE Life Sci Educ. 2006 Fall;5(3):255-263. PMC1618697, F4
Pathway figure: Complete figure for the “Calcium and the Dual Signalling Pathway” graphic
